Atelosteogenesis type I and III
KEGG disease H02064
Category: Congenital malformation

Atelosteogenesis encompasses a heterogeneous group of skeletal dysplasias with overlapping phenotypic features that include rhizomelic short limbed dwarfism, thoracic hypoplasia, multiple joint dislocations, talipes equinovarus, and early death. Atelosteogenesis type I (AO1) and type III (AO3) are autosomal dominant disorders caused by mutations in the gene encoding filamin B.

Genes:
- FLNB (filamin B)

Pathways:
- MAPK signaling pathway (hsa04010)
- Focal adhesion (hsa04510)

Classification:
- Human diseases in ICD-11 classification > 20 Developmental anomalies > Multiple developmental anomalies or syndromes > LD24  Syndromes with skeletal anomalies as a major feature

Cross-references:
- ICD-11: LD24.E
- MeSH: C535396 C579928
- OMIM: 108720 108721

References:
- Sillence D et al. Atelosteogenesis syndromes: a review, with comments on their pathogenesis. Pediatr Radiol 27:388-96 (1997) PMID:9133349
- Krakow D et al. Mutations in the gene encoding filamin B disrupt vertebral segmentation, joint formation and skeletogenesis. Nat Genet 36:405-10 (2004) doi:10.1038/ng1319
